Text mining of the figure suggests these Homo sapiens genes: TKT, HK2, NADK, PFKFB2, GAPDH, PGK1, PGM2, PGAM1, ENO1, LDHA

Caption: Schematic representation of major steps of glycolysis and direct and indirect regulation of glycolytic enzymes (in light blue) via Akt. Direct regulation of glycolysis occurs via Akt-mediated phosphorylation of glycolytic enzymes, whereas indirect regulation takes place via Akt-mediated c-myc activation. Akt and c-myc mediated activation are indicated with green arrows, the metabolic pathway is indicated with black arrows and the generated metabolites are marked in red. Abbreviations: 1,3-bisphosphogylcerate (1,3-BPG), Adenosine triphosphate (ATP), dihydroxyacetone phosphate (DHAP), enolase (ENO1), Glycerine aldehyde phosphate (GAP), Glyceraldehyde 3-phosphate dehydrogenase (GAPDH), Glucose transporter (GLUT), Hexokinase 2 (HK2), lactate dehydrogenase (LDHA), Nicotinamide adenine dinucleotide (NADH), NAD kinase (NADK), Nicotinamide adenine dinucleotide phosphate (NADPH), Phosphoenolpyruvic acid (PEP), pentose phosphate pathway (PPP), Phospho-fructo-kinase (PFK1), phosphoglycerate kinase 1 (PGK1), phosphoglycerate mutase 1 (PGAM1), transketolase (TKT).
Paper: A New Twist in Protein Kinase B/Akt Signaling: Role of Altered Cancer Cell Metabolism in Akt-Mediated Therapy Resistance. Isabell Götting, et al. Int J Mol Sci. 2020 Nov;21(22):8563. PMC7697684, F5
Pathway figure: Major steps of glycolysis and direct and indirect regulation of glycolytic enzymes (in light blue) via Akt
